LAT-LCP2-PLCG1-SOS1 complex
Homo sapiens, CORUM

In a supplementary figure the authors show that PLC-gamma-1, SLP-76 and Sos1 are effectively recruited to LAT in the absence of Dyn2. The results show further that when Dyn2 was present, several tyrosine-phosphorylated proteins coimmunoprecipitated with Lat, including SLP76, PLC-gamma1 and several other unidentified proteins. PLC-gamma-1 total tyrosine phosphorylation was diminished in the absence of Dyn2.

Synonyms: PLC-gamma-1-SLP-76-SOS1-LAT complex
Functions: cell surface receptor protein tyrosine kinase signaling pathway; phosphatidylinositol-mediated signaling; response to stimulus
Cell line: human T cells
Purification: coimmunoprecipitation
Reference: PMID 15696170

Subunits (4):
- SOS1 (SOS Ras/Rac guanine nucleotide exchange factor 1): Son of sevenless homolog 1
- LCP2 (lymphocyte cytosolic protein 2): Lymphocyte cytosolic protein 2
- LAT (linker for activation of T cells): Linker for activation of T-cells family member 1
- PLCG1 (phospholipase C gamma 1): 1-phosphatidylinositol 4,5-bisphosphate phosphodiesterase gamma-1
